Sodium:potassium-exchanging ATPase complex, FXYD2 variant
Organism: Sus scrofa
Complex Portal accession: CPX-57
Also called: sodium:potassium ATPase alpha-beta-gamma complex; sodium:potassium pump; Na+/K+ ATPase alpha-beta-gamma complex; Na(+)/K(+)-ATPase pump; Na+/K+-exchanging ATPase complex; Na+/K+-ATPase pump; Na+/K+ pump; Na(+)/K(+) pump; Na(+)/K(+)-exchanging ATPase complex; sodium:potassium ATPase pump; Na(+)/K(+) ATPase alpha-beta-gamma complex
Assembly: Heterotrimer

An ATPase-dependent transmembrane transport complex capable of generating electrochemical gradients by exchanging three intracellular sodium ions for two extracellular potassium ions during each cycle of ATP hydrolysis. Na+/K+ pumps can also generate an inward current of protons. Each transport cycle comprises a sequence of conformational transitions that permit extracellular K+ ions to access the binding sites in phosphorylated pumps and cytoplasmic Na+ ions to access the sites after dephosphorylation . Binding of the third Na+ ion triggers autophosphorylation, and binding of the second K+ ion prompts auto-dephosphorylation. This coupling of alternating ion access to ATP hydrolysis ensures forward, energetically uphill, progress of the Na+/K+ transport cycle. The larger pumped Na+ efflux than K+ influx constitutes outward current, a direction tending to make the membrane potential more negative. However, because each step in the cycle is reversible , if the normally transported intracellular Na+ and extracellular K+ are both scarce, the cycle can run backward, thus synthesizing ATP and generating inward, depolarizing current.

Properties: The alpha subunit contains the Na+, K+ and ATP binding sites. The beta subunit is required for routing of the alpha subunit to the plasma membrane and for occlusion of the K+ ions. The gamma subunit regulates the pumping activity in a tissue- and isoform-specific way. Occlusion of K+ is vital for the stability of the complex.

Gene Ontology: sodium:potassium-exchanging ATPase complex (GO:0005890); sodium:potassium-exchanging ATPase activity (GO:0005391); ATP binding (GO:0005524); potassium ion binding (GO:0030955); sodium ion binding (GO:0031402); potassium ion import across plasma membrane (GO:1990573); sodium ion export from cell (GO:0036376); establishment or maintenance of transmembrane electrochemical gradient (GO:0010248); cellular potassium ion homeostasis (GO:0030007); cellular sodium ion homeostasis (GO:0006883); proton binding (GO:1901691); hydrogen ion transmembrane transport (GO:1902600); hydrogen ion transmembrane transporter activity (GO:0015078)

Components:
1. ATP1A1 (Sodium/potassium-transporting ATPase subunit alpha-1, UniProt P05024), 1 copy
2. ATP1B1 (Sodium/potassium-transporting ATPase subunit beta-1, UniProt P05027), 1 copy
3. FXYD2 (UniProt Q58K79), 1 copy

Ligands: Mg2+ (CHEBI:18420); Rb+ (CHEBI:49847); K+ (CHEBI:29103); Na+ (CHEBI:29101); ATP (CHEBI:15422)
EC: 3.6.3.9
Rhea reactions: RHEA:18353
PDB structures: 3B8E, 3kdp, 7qtv, 4ret, 4hqj, 7ddl, 7ddk, 7ddh, 3wgv, 3wgu, 7ddi, 7yzr, 3n23, 7ddf, 7d93, 7d91, 7d92, 4res, 7d94, 8jbl, 8jbm, 7wyt, 8jbk, 4hyt, 7wys, 7z04
Evidence: physical interaction evidence used in manual assertion (ECO:0000353); intact:EBI-15675248
References: PMID 18075585, PMID 25772291, PMID 19542013